# ASPN
Organism: Homo sapiens
Identifier: Q9BXN1
Protein name: Asporin

Regulation collected from pathway and interaction resources:
- Signalling regulators without a cited paper, each activates ASPN: BMP2, TGFB1 [Wang]
- FOXP3 (Forkhead box protein P3) regulates transcription of ASPN [HTRIdb; PMID 20554955]
- SMAD3 (SMAD family member 3) induces transcription of ASPN [ExTRI, GEREDB, NTNU.Curated; PMID 17804408]
- SP1 (Transcription factor Sp1) induces transcription of ASPN [ExTRI, TRRUST, DoRothEA confidence D; PMID 21528154]

Intercellular roles and location: ecm, extracellular, secreted